Reactions of EC class 1.8.1 outside named pathways (BKMS-react)

1. NADH + H+ + a quinone = NAD+ + a hydroquinone
   enzyme: dihydrolipoyl dehydrogenase (EC 1.8.1.4)
   note: natural substrates
   ids: KEGG R07358; MetaCyc RXN0-6722,RXN0-7386_WOP; SABIO-RK 8635; BRENDA BR36985_WOP,BS259446
2. 3-mercapto-2-mercaptomethylpropanoate + NAD+ = asparagusate + NADH + H+
   enzyme: asparagusate reductase (EC 1.8.1.11)
   note: natural substrates
   ids: KEGG R03761; MetaCyc ASPARAGUSATE-REDUCTASE-NADH-RXN; BRENDA BR37008
3. CoA + glutathione + NADP+ = CoA-glutathione + NADPH + H+
   enzyme: CoA-glutathione reductase (EC 1.8.1.10); CoA-disulfide reductase (EC 1.8.1.14)
   note: natural substrates
   ids: KEGG R05714; MetaCyc COA-GLUTATHIONE-REDUCTASE-NADPH-RXN; SABIO-RK 5308; BRENDA BR37037
4. hydrogen sulfide + 3 oxidized coenzyme F420 + 3 H2O = sulfite + 3 reduced coenzyme F420
   enzyme: assimilatory sulfite reductase (NADPH) (EC 1.8.1.2)
   note: natural substrates, generic, protein
   ids: MetaCyc RXN-15618; BRENDA BR51106
5. 2 methanethiol + NAD+ = dimethyl disulfide + NADH + H+
   enzyme: dissimilatory dimethyldisulfide reductase (EC 1.8.1.21)
   note: Smith88b; natural substrates
   ids: MetaCyc RXN-20086; BRENDA BR52780
6. p-toluquinone + NADPH + H+ = NADP+ + 2-methylbenzene-1,4-diol
   enzyme: thioredoxin-disulfide reductase (EC 1.8.1.9)
   note: natural substrates
   ids: MetaCyc RXN0-5387; SABIO-RK 9899; BRENDA BS189445,BS260148
7. dihydrolipoamide + NAD+ = lipoamide + NADH
   enzyme:  (EC 1.8.1); dihydrolipoyl dehydrogenase (EC 1.8.1.4)
   note: natural substrates
   ids: KEGG R01698; MetaCyc RXN-18331; SABIO-RK 60; BRENDA BS260072
8. lipoic acid + NADH = dihydrolipoic acid + NAD+
   enzyme:  (EC 1.8.1); asparagusate reductase (EC 1.8.1.11); dihydrolipoyl dehydrogenase (EC 1.8.1.4)
   note: natural substrates
   ids: MetaCyc RXN-18330; SABIO-RK 12863,15097; BRENDA BS260077
9. dihydrolipoamide + NADP+ = lipoamide + NADPH
   enzyme:  (EC 1.8.1); dihydrolipoyl dehydrogenase (EC 1.8.1.4); thioredoxin-disulfide reductase (EC 1.8.1.9)
   note: natural substrates
   ids: MetaCyc RXN-18329; SABIO-RK 10165; BRENDA BS260078
10. protein-dithiol + NADP+ = protein-disulfide + NADPH + H+
   enzyme: protein-disulfide reductase (EC 1.8.1.8); thioredoxin-disulfide reductase (EC 1.8.1.9)
   note: see R03913 (NADH); natural substrates
   ids: KEGG R03914; BRENDA BR40348
11. protein-dithiol + NAD+ = protein-disulfide + NADH + H+
   enzyme: protein-disulfide reductase (EC 1.8.1.8); thioredoxin-disulfide reductase (EC 1.8.1.9)
   note: see R03914 (NADPH); natural substrates
   ids: KEGG R03913; BRENDA BR40348_WOP
12. glutathione disulfide + NADH + H+ = 2 glutathione + NAD+
   enzyme: glutathione amide reductase (EC 1.8.1.16); glutathione-disulfide reductase (EC 1.8.1.7)
   note: NADP+ (see R00115); natural substrates
   ids: KEGG R00094; SABIO-RK 676; BRENDA BS388832
13. Hydrogen sulfide + Polysulfide(n) + NADP+ <=> Polysulfide(n+1) + NADPH + H+
   enzyme: sulfide dehydrogenase (EC 1.8.1.19)
   note: natural substrates, generic, polymer
   ids: MetaCyc RXN-14694
14. 2 ferricytochrome c + NADPH = 2 ferrocytochrome c + NADP+ + H+
   enzyme: assimilatory sulfite reductase (NADPH) (EC 1.8.1.2)
   note: natural substrates
   ids: SABIO-RK 7252; BRENDA BS189439
15. thioredoxin disulfide + NADH + H+ = thioredoxin + NAD+
   enzyme: thioredoxin-disulfide reductase (EC 1.8.1.9)
   note: natural substrates
   ids: SABIO-RK 16183; BRENDA BS398423
16. glutathione amide disulfide + NADPH + H+ = 2 glutathione amide + NADP+
   enzyme: glutathione amide reductase (EC 1.8.1.16)
   note: natural substrates
   ids: SABIO-RK 16129; BRENDA BS402672
17. protein with reduced L-cysteine residues + NADP+ = protein with a disulfide bond + NADPH + H+
   enzyme: protein-disulfide reductase (EC 1.8.1.8)
   note: natural substrates, generic, protein
   ids: MetaCyc 1.6.4.4-RXN
18. dihydrolipoate + NADP+ = (R)-lipoate + NADPH + H+
   enzyme:  (EC 1.8.1)
   note: natural substrates
   ids: MetaCyc RXN-18328
19. thioredoxin disulfide + H2 = thioredoxin
   enzyme: thioredoxin-disulfide reductase (EC 1.8.1.9)
   note: natural substrates
   ids: BRENDA BS461701
20. reduced lipoamide + NAD+ = oxidized lipoamide + NADH
   enzyme: dihydrolipoyl dehydrogenase (EC 1.8.1.4)
   note: natural substrates, generic
   ids: BRENDA BS375274
21. peroxiredoxin disulfide + NADH = reduced peroxiredoxin + NAD+
   enzyme: protein-disulfide reductase (EC 1.8.1.8)
   note: natural substrates, generic
   ids: BRENDA BS375237
22. NADH + ubiquinone-10 = NAD+ + ubiquinol-10
   enzyme: dihydrolipoyl dehydrogenase (EC 1.8.1.4); thioredoxin-disulfide reductase (EC 1.8.1.9)
   note: natural substrates
   ids: BRENDA BS259445
23. phenazine-1-carboxylic acid + NADH + H+ = reduced phenazine-1-carboxylic acid + NAD+
   enzyme: dihydrolipoyl dehydrogenase (EC 1.8.1.4)
   note: natural substrates, generic
   ids: BRENDA BS440371
24. oxidized bacillithiol disulfide + NADH + H+ = reduced bacillithiol disulfide + NAD+
   enzyme: thioredoxin-disulfide reductase (EC 1.8.1.9)
   note: natural substrates
   ids: BRENDA BS461661
25. protein-disulfide + reduced coenzyme M = protein-dithiol + oxidized coenzyme M
   enzyme: protein-disulfide reductase (CoM-dependent) (EC 1.8.1.B5)
   note: natural substrates, generic, protein
   ids: BRENDA BR51555
26. nitrated DNA + NADPH = DNA + NADP+ + H2O
   enzyme: dihydrolipoyl dehydrogenase (EC 1.8.1.4)
   note: natural substrates, generic, nucleotide
   ids: BRENDA BS375201
27. hydrogen sulfide + (sulfide)n + NADP+ = (sulfide)n+1 + NADPH + H+
   enzyme: sulfide dehydrogenase (EC 1.8.1.19)
   note: natural substrates, generic, polymer
   ids: BRENDA BR50616
28. 2-oxopropyl-coenzyme M + CO2 + NADPH = coenzyme M + acetoacetate + NADP+
   enzyme: 2-oxopropyl-CoM reductase (carboxylating) (EC 1.8.1.5)
   note: natural substrates
   ids: BRENDA BS461471
29. NADPH + H+ + ubiquinone-10 = NADP+ + ubiquinol-10
   enzyme: dihydrolipoyl dehydrogenase (EC 1.8.1.4); thioredoxin-disulfide reductase (EC 1.8.1.9)
   note: natural substrates
   ids: BRENDA BS375195
30. thioredoxin 2 + NADP+ = thioredoxin 2 disulfide + NADPH + H+
   enzyme: thioredoxin-disulfide reductase (EC 1.8.1.9)
   note: natural substrates
   ids: BRENDA BS425058
31. thioredoxin 3 + NADP+ = thioredoxin 3 disulfide + NADPH + H+
   enzyme: thioredoxin-disulfide reductase (EC 1.8.1.9)
   note: natural substrates
   ids: BRENDA BS425059
32. [protein disulfide oxidoreductase]-dithiol + NADP+ = [protein disulfide oxidoreductase]-disulfide + NADPH + H+
   enzyme: [protein disulfide oxidoreductase]-disulfide oxidoreductase (EC 1.8.1.B4)
   note: natural substrates, generic, protein
   ids: BRENDA BR50855
33. BrxA bacilliredoxin disulfide + NADPH + H+ = reduced bacilliredoxin BrxA + NADP+
   enzyme: thioredoxin-disulfide reductase (EC 1.8.1.9)
   note: natural substrates
   ids: BRENDA BS461551
34. BrxB bacilliredoxin disulfide + NADPH + H+ = reduced bacilliredoxin BrxB + NADP+
   enzyme: thioredoxin-disulfide reductase (EC 1.8.1.9)
   note: natural substrates
   ids: BRENDA BS461552
35. BrxC bacilliredoxin disulfide + NADPH + H+ = reduced bacilliredoxin BrxC + NADP+
   enzyme: thioredoxin-disulfide reductase (EC 1.8.1.9)
   note: natural substrates
   ids: BRENDA BS461553
36. oxidized bacillithiol disulfide + NADPH + H+ = reduced bacillithiol disulfide + NADP+
   enzyme: thioredoxin-disulfide reductase (EC 1.8.1.9)
   note: natural substrates
   ids: BRENDA BS461662
37. S-allylmercaptoglutathione disulfide + NADPH + H+ = 2 S-allylmercaptoglutathione + NADP+
   enzyme: glutathione-disulfide reductase (EC 1.8.1.7)
   note: natural substrates
   ids: BRENDA BS461686